A compound

Properties
- Formula: C39H65NO14
- Exact mass: 771.4405
- Mol weight: 771.93

Classification
- Lipids > PK  Polyketides > PK04 Macrolides and lactone polyketides

The compound described above: Leucomycin A5
KEGG compound C14058

Cross-references
- CAS: 18361-45-0
- PubChem: 854296
- KNApSAcK: C00018743
- NIKKAJI: J988A
